Possible Homo sapiens genes, matched automatically to the figure's text: JAK2, SRC, DOK2, STAT1
Possible Mus musculus genes, matched automatically to the figure's text: Jak2, Src, Dok2, Stat1, ras

Caption: CD200R-induced signaling pathway. Interaction of CD200R with its ligand induces phosphorylation of the tyrosine residues (red squares) present in the intracellular portion of the receptor mediated by kinases of the Src family. This mechanism propitiates recruitment of Dok2 through its binding domain to tyrosine (PTB). Dok2 binds to the phosphorylated tyrosines, and it recruits the activator protein of Ras-GTPase (RasGAP), which inhibits Ras and downstream ERK activation. ERK is a MAP kinase which is involved in macrophages activation by IFN-γ. JAK/STAT-1 signaling pathway is required for cell activation, and STAT-1 is phosphorylated by JAK proteins and ERK-1/2 in turn to allow the gene expression for cell differentiation, growth and metabolism, so then, if CD200R binds to its ligand CD200 it allows the inhibition of cell activation [, ].
Paper: Receptors That Inhibit Macrophage Activation: Mechanisms and Signals of Regulation and Tolerance. Ranferi Ocaña-Guzman, et al. J Immunol Res. 2018;2018:8695157. PMC5828319, F4
Pathway figure: CD200R-induced signaling pathway
